SynGO synapse annotation of Wnk1
GO-CAM causal activity model. Organism: Rattus norvegicus.
Rationale: The Cl--sensitive WNK1 phosphorylates the Cl-extruding K+-Cl- cotransporter KCC2. Figure 1: WNK1 inhibition facilitates KCC2-dependent Cl- extrusion and causes a hyperpolarizing shift in GABA in immature, but not in mature, neurons. Figure 2: In utero inhibition of WNK1 lowers neuronal [Cl-]i and causes a hyperpolarizing shift in GABA activity. Figure 5: Inhibition of WNK1 activates KCC2 and decreases KCC2 inhibitory phosphorylation at Thr906 and Thr1007 Hence, WNK1 inhibits KCC2 to decrease neuronal Cl- extrusion capacity in immature neurons, thereby contributing to the maintenance of the depolarizing action of GABA 19/6/2018 Pim - The data at the level of the synapse is not included in this paper. It is very well known (and also implied by the authors), however, that the GABAaRs studied in this paper are believed to represent postsynaptic receptors responsible for synaptic transmission (see Additional literature). I have approved of the annotation to SynGO despite the lack of direct evidence in synaptic context.. Experimental description: M&M: Hippocampi and cortices from 18-day-old rat embryos

Annotated activities:
1. activity of Wnk1 [RNAi, cell-based assay, electrophysiology assay, pharmacological assay: PMID 26126716]
   part of: modulation of chemical synaptic transmission (occurs in GABA-ergic synapse (part of hippocampal formation)) [PMID 26126716]

Gene products: Wnk1